phosphate acquisition

Source: MetaCyc pathway diagram

Identifier: PWY-6348

Processes:
1. a phosphate monoester + H2O => an alcohol + phosphate
   catalysed by: AphA (needs or is activated by Mg2+, ethanol) (inhibited by EDTA, Ca2+, uridine, guanosine, a nucleoside, phosphate); purple acid phosphatase [multifunctional]; alkaline peroxidase / purple acid phosphatase; purple acid phosphatase [extracellular region]; purple acid phosphatase
